Organism: Geobacillus kaustophilus (strain HTA426)

Sub-pathway: oxaloacetate from (S)-malate (quinone route)
Step 1 of 1: Probable malate:quinone oxidoreductase, gene mqo (GK1396), UniProt Q5L055, EC 1.1.5.4
  (S)-malate + a quinone = a quinol + oxaloacetate [RHEA:46012]
  Cofactors: FAD
  Evidence for the pathway: by sequence model

Sub-pathway: succinate from succinyl-CoA (ligase route)
Step 1 of 1: Succinate--CoA ligase [ADP-forming] subunit beta, gene sucC (GK1208), UniProt Q5L0N7, EC 6.2.1.5
  succinyl-CoA + ADP + phosphate => succinate + ATP + CoA [RHEA:17661]
  succinyl-CoA + GDP + phosphate => GTP + succinate + CoA [RHEA:22120]
  Cofactors: Mg(2+)
  Evidence for the pathway: by sequence model

Pathway: tricarboxylic acid cycle (carbohydrate metabolism) in Geobacillus kaustophilus (strain HTA426).
